Organism: Saccharomyces cerevisiae S288C
EC: 3.6.1.13
Location: Cytoplasmic
General function: Involved in hydrolase activity
Specific function: ADP-ribose + H(2)O = AMP + D-ribose 5- phosphate

Pathways:
Purine metabolism (ec00230)

Metabolites:
Adenosine monophosphate; D-Ribose 5-phosphate; Adenosine diphosphate ribose; water; ADP-D-ribose

Gene Ontology:
Function: hydrolase activity; catalytic activity

References:
PMID 7900426, PMID 7813418, PMID 17322287, PMID 1626431, PMID 10542272, PMID 14562106, PMID 18407956

Protein: ADP-ribose pyrophosphatase (YSA1, YBR111C, UniProt Q01976); also called ADP-ribose diphosphatase, ADP-ribose phosphohydrolase, Adenosine diphosphoribose pyrophosphatase, ADPR-PPase